Pathway: Amphetamine addiction - Homo sapiens (human)
KEGG pathway hsa05031
Organism: Homo sapiens (human) (Eukaryotes > Animals > Mammals > Primates)
Class: Human Diseases > Substance dependence

Amphetamine is a psychostimulant drug that exerts persistent addictive effects. Most addictive drugs increase extracellular concentrations of dopamine (DA) in nucleus accumbens (NAc) and medial prefrontal cortex (mPFC), projection areas of mesocorticolimbic DA neurons and key components of the "brain reward circuit". Amphetamine achieves this elevation in extracellular levels of DA by promoting efflux from synaptic terminals. Acute administration of amphetamine induces phosphorylation of cAMP response element-binding protein (CREB) and expression of a number of immediate early genes (IEGs), such as c-fos. The IEGs is likely to initiate downstream molecular events, which may have important roles in the induction and maintenance of addictive states. Chronic exposure to amphetamine induces a unique transcription factor delta FosB, which plays an essential role in long-term adaptive changes in the brain.

Interactions and regulation:
Dopamine activates DRD1.
Amfetamine (INN) inhibits MAOA/MAOB.
PRKCA/PRKCB/PRKCG activates SLC6A3.
SLC6A3 binds STX1A.
L-Glutamate activates GRIN3A group (GRIN3A, GRIN3B, GRIN1, GRIN2A, GRIN2B, GRIN2C, GRIN2D) and GRIA1 group (GRIA1, GRIA2, GRIA3, GRIA4).
Calcium cation binds CALML6 group (CALML6, CALML5, CALM1, CALM2, CALM3, CALML3, CALML4).
CALML6 group activates CAMK4 group (CAMK4, CAMK2A, CAMK2B, CAMK2D, CAMK2G).
CAMK4 group activates CREB3 group (CREB3, CREB1, ATF2, ATF6B, CREB3L4, ATF4, CREB3L2, CREB3L3, CREB3L1, CREB5).
CREB3 group induces expression of PDYN, ARC and FOS.
Amfetamine (INN) activates TH.
Amfetamine (INN) activates CAMK2A group (CAMK2A, CAMK2B, CAMK2D, CAMK2G).
CAMK2A group activates SLC6A3.
DRD1 activates GNAS.
GNAS activates ADCY5.
ADCY5 activates 3',5'-Cyclic AMP.
3',5'-Cyclic AMP activates PRKACA/PRKACB/PRKACG.
PRKACA/PRKACB/PRKACG activates GRIA1 group, GRIN3A group and CACNA1C/CACNA1D by phosphorylation.
PPP1R1B inhibits PPP1CA/PPP1CB/PPP1CC.
PPP1CA/PPP1CB/PPP1CC inhibits CREB3 group by dephosphorylation.
CALML6 group activates PPP3CA group (PPP3CA, PPP3CB, PPP3CC, PPP3R1, PPP3R2).
CREB3 group induces expression of FOSB.
FOSB binds JUN, SIRT1 and HDAC1/HDAC2.
FOSB represses expression of FOS.
SIRT1 represses expression of FOS.
HDAC1/HDAC2 represses expression of FOS.

Genes:
CREB3 (10488): cAMP responsive element binding protein 3 [K09048]
ADCY5 (111): adenylate cyclase 5 [K08045; EC 4.6.1.1]
GRIN3A (116443): glutamate ionotropic receptor NMDA type subunit 3A [K05213]
GRIN3B (116444): glutamate ionotropic receptor NMDA type subunit 3B [K05214]
CREB1 (1385): cAMP responsive element binding protein 1 [K05870]
ATF2 (1386): activating transcription factor 2 [K04450]
ATF6B (1388): activating transcription factor 6 beta [K09049]
CREB3L4 (148327): cAMP responsive element binding protein 3 like 4 [K09048]
CALML6 (163688): calmodulin like 6 [K02183]
DDC (1644): dopa decarboxylase [K01593; EC 4.1.1.28, 4.1.1.105]
DRD1 (1812): dopamine receptor D1 [K04144]
ARC (23237): activity regulated cytoskeleton associated protein [K15867]
SIRT1 (23411): sirtuin 1 [K11411; EC 2.3.1.286]
FOS (2353): Fos proto-oncogene, AP-1 transcription factor subunit [K04379]
FOSB (2354): FosB proto-oncogene, AP-1 transcription factor subunit [K09029]
GNAS (2778): GNAS complex locus [K04632]
GRIA1 (2890): glutamate ionotropic receptor AMPA type subunit 1 [K05197]
GRIA2 (2891): glutamate ionotropic receptor AMPA type subunit 2 [K05198]
GRIA3 (2892): glutamate ionotropic receptor AMPA type subunit 3 [K05199]
GRIA4 (2893): glutamate ionotropic receptor AMPA type subunit 4 [K05200]
GRIN1 (2902): glutamate ionotropic receptor NMDA type subunit 1 [K05208]
GRIN2A (2903): glutamate ionotropic receptor NMDA type subunit 2A [K05209]
GRIN2B (2904): glutamate ionotropic receptor NMDA type subunit 2B [K05210]
GRIN2C (2905): glutamate ionotropic receptor NMDA type subunit 2C [K05211]
GRIN2D (2906): glutamate ionotropic receptor NMDA type subunit 2D [K05212]
HDAC1 (3065): histone deacetylase 1 [K06067; EC 3.5.1.98]
HDAC2 (3066): histone deacetylase 2 [K06067; EC 3.5.1.98]
JUN (3725): Jun proto-oncogene, AP-1 transcription factor subunit [K04448]
MAOA (4128): monoamine oxidase A [K00274; EC 1.4.3.4]
MAOB (4129): monoamine oxidase B [K00274; EC 1.4.3.4]
ATF4 (468): activating transcription factor 4 [K04374]
PDYN (5173): prodynorphin [K15840]
CALML5 (51806): calmodulin like 5 [K02183]
PPP1CA (5499): protein phosphatase 1 catalytic subunit alpha [K06269; EC 3.1.3.16]
PPP1CB (5500): protein phosphatase 1 catalytic subunit beta [K06269; EC 3.1.3.16]
PPP1CC (5501): protein phosphatase 1 catalytic subunit gamma [K06269; EC 3.1.3.16]
PPP3CA (5530): protein phosphatase 3 catalytic subunit alpha [K04348; EC 3.1.3.16]
PPP3CB (5532): protein phosphatase 3 catalytic subunit beta [K04348; EC 3.1.3.16]
PPP3CC (5533): protein phosphatase 3 catalytic subunit gamma [K04348; EC 3.1.3.16]
PPP3R1 (5534): protein phosphatase 3 regulatory subunit B, alpha [K06268]
PPP3R2 (5535): protein phosphatase 3 regulatory subunit B, beta [K06268]
PRKACA (5566): protein kinase cAMP-activated catalytic subunit alpha [K04345; EC 2.7.11.11]
PRKACB (5567): protein kinase cAMP-activated catalytic subunit beta [K04345; EC 2.7.11.11]
PRKACG (5568): protein kinase cAMP-activated catalytic subunit gamma [K04345; EC 2.7.11.11]
PRKCA (5578): protein kinase C alpha [K02677; EC 2.7.11.13]
PRKCB (5579): protein kinase C beta [K02677, K19662; EC 2.7.11.13, 2.7.11.13]
PRKCG (5582): protein kinase C gamma [K02677, K19663; EC 2.7.11.13, 2.7.11.13]
CREB3L2 (64764): cAMP responsive element binding protein 3 like 2 [K09048]
SLC6A3 (6531): solute carrier family 6 member 3 [K05036]
SLC18A1 (6570): solute carrier family 18 member A1 [K08155]
SLC18A2 (6571): solute carrier family 18 member A2 [K08155]
STX1A (6804): syntaxin 1A [K04560]
TH (7054): tyrosine hydroxylase [K00501; EC 1.14.16.2]
CACNA1C (775): calcium voltage-gated channel subunit alpha1 C [K04850]
CACNA1D (776): calcium voltage-gated channel subunit alpha1 D [K04851]
CALM1 (801): calmodulin 1 [K02183]
CALM2 (805): calmodulin 2 [K02183]
CALM3 (808): calmodulin 3 [K02183]
CALML3 (810): calmodulin like 3 [K02183]
CAMK4 (814): calcium/calmodulin dependent protein kinase IV [K05869; EC 2.7.11.17]
CAMK2A (815): calcium/calmodulin dependent protein kinase II alpha [K04515; EC 2.7.11.17]
CAMK2B (816): calcium/calmodulin dependent protein kinase II beta [K04515; EC 2.7.11.17]
CAMK2D (817): calcium/calmodulin dependent protein kinase II delta [K04515; EC 2.7.11.17]
CAMK2G (818): calcium/calmodulin dependent protein kinase II gamma [K04515; EC 2.7.11.17]
PPP1R1B (84152): protein phosphatase 1 regulatory inhibitor subunit 1B [K15494]
CREB3L3 (84699): cAMP responsive element binding protein 3 like 3 [K09048]
CREB3L1 (90993): cAMP responsive element binding protein 3 like 1 [K09048]
CALML4 (91860): calmodulin like 4 [K02183]
CREB5 (9586): cAMP responsive element binding protein 5 [K09047]

Compounds on the reference map, across all species:
L-Glutamate; Hydrogen peroxide; Calcium cation; L-Tyrosine; 3,4-Dihydroxy-L-phenylalanine; 3',5'-Cyclic AMP; 3,4-Dihydroxyphenylacetate; Sodium cation; Dopamine

Drugs:
Amphetamine sulfate (USP); Dextroamphetamine sulfate (USP); Methamphetamine hydrochloride (JP18/USP); Dextroamphetamine (USAN); Amfetamine (INN); Metamfetamine (INN); Amphetamine aspartate monohydrate; Dextroamphetamine saccharate; Tenamfetamine (INN)

Related pathways:
Dopaminergic synapse

References:
Rajadhyaksha AM and Kosofsky BE. Psychostimulants, Protein phosphorylation and Gene expression: a growing role of L-type calcium channels. Cellscience 2:127-144 (2005) doi:10.1901/jaba.2005.2-127
Cunha-Oliveira T et al. Cellular and molecular mechanisms involved in the neurotoxicity of opioid and psychostimulant drugs. Brain Res Rev 58:192-208 (2008) doi:10.1016/j.brainresrev.2008.03.002
Hyman SE et al. Neural mechanisms of addiction: the role of reward-related learning and memory. Annu Rev Neurosci 29:565-98 (2006) doi:10.1146/annurev.neuro.29.051605.113009
Rajadhyaksha AM and Kosofsky BE. Psychostimulants, L-type calcium channels, kinases, and phosphatases. Neuroscientist 11:494-502 (2005) doi:10.1177/1073858405278236
Dudman JT et al. Dopamine D1 receptors mediate CREB phosphorylation via phosphorylation of the NMDA receptor at Ser897-NR1. J Neurochem 87:922-34 (2003) doi:10.1046/j.1471-4159.2003.02067.x
Rajadhyaksha A et al. L-Type Ca(2+) channels are essential for glutamate-mediated CREB phosphorylation and c-fos gene expression in striatal neurons. J Neurosci 19:6348-59 (1999) doi:10.1523/JNEUROSCI.19-15-06348.1999
Konradi C et al. Amphetamine and dopamine-induced immediate early gene expression in striatal neurons depends on postsynaptic NMDA receptors and calcium. J Neurosci 16:4231-9 (1996) PMID:8753884
Berke JD and Hyman SE. Addiction, dopamine, and the molecular mechanisms of memory. Neuron 25:515-32 (2000) doi:10.1016/S0896-6273(00)81056-9
McClung CA and Nestler EJ. Neuroplasticity mediated by altered gene expression. Neuropsychopharmacology 33:3-17 (2008) doi:10.1038/sj.npp.1301544
Chao J and Nestler EJ. Molecular neurobiology of drug addiction. Annu Rev Med 55:113-32 (2004) doi:10.1146/annurev.med.55.091902.103730
Robertson SD et al. A closer look at amphetamine-induced reverse transport and trafficking of the dopamine and norepinephrine transporters. Mol Neurobiol 39:73-80 (2009) doi:10.1007/s12035-009-8053-4
Binda F et al. Syntaxin 1A interaction with the dopamine transporter promotes amphetamine-induced dopamine efflux. Mol Pharmacol 74:1101-8 (2008) doi:10.1124/mol.108.048447
Sulzer D. How addictive drugs disrupt presynaptic dopamine neurotransmission. Neuron 69:628-49 (2011) doi:10.1016/j.neuron.2011.02.010
Hyman SE. Addiction to cocaine and amphetamine. Neuron 16:901-4 (1996) PMID:8630246
Renthal W et al. Delta FosB mediates epigenetic desensitization of the c-fos gene after chronic amphetamine exposure. J Neurosci 28:7344-9 (2008) doi:10.1523/JNEUROSCI.1043-08.2008
Robison AJ and Nestler EJ. Transcriptional and epigenetic mechanisms of addiction. Nat Rev Neurosci 12:623-37 (2011) doi:10.1038/nrn3111
Snyder GL et al. Regulation of AMPA receptor dephosphorylation by glutamate receptor agonists. Neuropharmacology 45:703-13 (2003) doi:10.1016/S0028-3908(03)00319-8
Banerjee PS et al. Differential regulation of psychostimulant-induced gene expression of brain derived neurotrophic factor and the immediate-early gene Arc in the juvenile and adult brain. Eur J Neurosci 29:465-76 (2009) doi:10.1111/j.1460-9568.2008.06601.x
